Common Feature of Pesticides: Oxidative Stress—The Role of Oxidative Stress in Pesticide-Induced Toxicity
A Common Feature of Pesticides: Oxidative Stress—The Role of Oxidative Stress in Pesticide-Induced Toxicity. Rasheed O. Sule, et al. Oxid Med Cell Longev. 2022;2022:5563759. PMC8791758, F2

Schematic representation of signaling pathways involved in pesticide-induced reactive nitrogen species (RNS) signaling and oxidative stress. Pesticides including cypermethrin and permethrin increase nitric oxide (NO) and Ca2+ levels which increases reactive RNS signaling, thereby increasing oxidative stress in the cell. Pesticides can also lead to Keap1/Nrf2/ARE activation as well as the NF-κB pathway. Increased RNS may induce lipid, protein, and DNA oxidation, resulting in mitochondrial dysfunction and apoptosis.

Possible Homo sapiens genes, matched automatically to the figure's text: CHUK, IKBKB, IKBKG, IKBKE, TBK1, NFKB1, GABPA, NFE2L2, NOS2, ISYNA1, NOS1, FAM20C, ATP8A2
